Ortholog: Ilarvirus RNA-directed RNA polymerase
KEGG ortholog K26630
Symbol: RdRp
